YBX1 (Y-box binding protein 1)
Homo sapiens, OmniPath curated transcription factor targets

Targets, with the resources that list them (33):
- ABCB1 (ATP binding cassette subfamily B member 1): CollecTRI, DoRothEA, ExTRI, NTNU.Curated, PAZAR, SIGNOR, TRRUST; PMID 10411657, 10597187, 10644769, 15569157, 16361573, 17072343, 18234965, 20099200 and 7 more
- AGT (angiotensinogen): CollecTRI, DoRothEA, DoRothEA-A, HTRI, HTRIdb, TRRUST; PMID 11829142
- ANAPC4 (anaphase promoting complex subunit 4): CollecTRI, DoRothEA, TRRUST; PMID 20596676
- AR (androgen receptor): CollecTRI, DoRothEA, ExTRI, TRRUST; PMID 21652770
- CCNB1 (cyclin B1): CollecTRI, DoRothEA, ExTRI, TRRUST; PMID 12695516, 20596676
- CCNC (cyclin C): CollecTRI, DoRothEA, TRRUST; PMID 20596676
- CD44 (CD44 molecule (IN blood group)): PAZAR; PMID 20332234
- CDC20 (cell division cycle 20): CollecTRI, DoRothEA, TRRUST; PMID 20596676
- CDC6 (cell division cycle 6): CollecTRI, ExTRI, NTNU.Curated, PAZAR; PMID 20079629
- CDH1 (cadherin 1): CollecTRI, DoRothEA, ExTRI, SIGNOR, TRRUST; PMID 17072343, 21138866, 21876555, 24209753
- CDKN3 (cyclin dependent kinase inhibitor 3): CollecTRI, DoRothEA, TRRUST; PMID 20596676
- CKS2 (CDC28 protein kinase regulatory subunit 2): CollecTRI, DoRothEA, TRRUST; PMID 20596676
- CXCR4 (C-X-C motif chemokine receptor 4): CollecTRI, DoRothEA, SIGNOR, TRRUST; PMID 17072343
- E2F1 (E2F transcription factor 1): CollecTRI, DoRothEA, ExTRI, NTNU.Curated, TRRUST; PMID 22205655
- EGFR (epidermal growth factor receptor): CollecTRI, DoRothEA, DoRothEA-A, ExTRI, HTRI, HTRIdb, TRRUST; PMID 16651443, 17595327, 17875215, 19036157, 19648825, 24211838
- ERBB2 (erb-b2 receptor tyrosine kinase 2): CollecTRI, DoRothEA, ExTRI, TRRUST; PMID 16651443, 19648825, 20838384
- ERBB3 (erb-b2 receptor tyrosine kinase 3): CollecTRI, DoRothEA, TRRUST; PMID 19648825
- FAS (Fas cell surface death receptor): CollecTRI, DoRothEA, ExTRI, NTNU.Curated, TRRUST; PMID 10903433
- ITGA6 (integrin subunit alpha 6): PAZAR; PMID 20332234
- KPNA2 (karyopherin subunit alpha 2): ARACNe-GTEx, CollecTRI, DoRothEA, TRRUST; PMID 20596676
- MET (MET proto-oncogene, receptor tyrosine kinase): CollecTRI, DoRothEA, ExTRI, TRRUST; PMID 19151767, 19648825
- MIA (MIA SH3 domain containing): CollecTRI, DoRothEA, TRRUST; PMID 23672612
- MMP13 (matrix metallopeptidase 13): CollecTRI, DoRothEA, DoRothEA-A, ExTRI, HTRI, HTRIdb, SIGNOR, TRRUST; PMID 10330183, 11274169, 11641401, 17822788
- MMP2 (matrix metallopeptidase 2): CollecTRI, DoRothEA, ExTRI, TRRUST; PMID 10589685, 12010125, 16079501, 9278454
- MNAT1 (MNAT1 component of CDK activating kinase): CollecTRI, DoRothEA, TRRUST; PMID 20596676
- MYCN (MYCN proto-oncogene, bHLH transcription factor): CollecTRI, DoRothEA, TRRUST; PMID 17072343
- RAD9A (RAD9 checkpoint clamp component A): CollecTRI, DoRothEA, TRRUST; PMID 20596676
- RBBP8 (RB binding protein 8, endonuclease): ARACNe-GTEx, CollecTRI, DoRothEA, TRRUST; PMID 20596676
- SKP2 (S-phase kinase associated protein 2): CollecTRI, DoRothEA, TRRUST; PMID 20596676
- SLC6A4 (solute carrier family 6 member 4): CollecTRI, DoRothEA, TFactS, TRRUST; PMID 15229244, 17360901, 23765727
- SUMO1 (small ubiquitin like modifier 1): ARACNe-GTEx, CollecTRI, DoRothEA, TRRUST; PMID 20596676
- TOP2A (DNA topoisomerase II alpha): CollecTRI, DoRothEA, TRRUST; PMID 10597187
- TYMS (thymidylate synthetase): CollecTRI, DoRothEA, SIGNOR, TRRUST; PMID 17072343
